SUPT4H1 (suppressor of Ty 4 homolog 1 (S. cerevisiae))
Signalling relations curated in SPIKE. Organism: Homo sapiens.

Member of: DSIF complex (complex)
Interacts with: SUPT5H (IP) [PMID 10075709]; ANXA5 (IP) [PMID 16169070]